NAD(+) biosynthesis in Lysinibacillus sphaericus (strain C3-41)

Class: Cofactor biosynthesis

Sub-pathway: NAD(+) from deamido-NAD(+) (ammonia route)
Step 1 of 1: NH(3)-dependent NAD(+) synthetase, gene nadE (Bsph_0188), UniProt B1HTT1, EC 6.3.1.5
  deamido-NAD(+) + NH4(+) + ATP = AMP + diphosphate + NAD(+) + H(+) [RHEA:21188]
  Function: Catalyzes the ATP-dependent amidation of deamido-NAD to form NAD. Uses ammonia as a nitrogen source.
  Evidence for the pathway: by sequence model

Sub-pathway: quinolinate from iminoaspartate
Step 1 of 1: Quinolinate synthase, gene nadA (Bsph_4291), UniProt B1HY35, EC 2.5.1.72
  iminosuccinate + dihydroxyacetone phosphate => quinolinate + phosphate + 2 H2O + H(+) [RHEA:25888]
  Cofactors: [4Fe-4S] cluster
  Location: Cytoplasm
  Function: Catalyzes the condensation of iminoaspartate with dihydroxyacetone phosphate to form quinolinate.
  Evidence for the pathway: by sequence model
